# N2-(D-1,3-dicarboxypropyl)-L-arginine:NADP+ oxidoreductase (L-arginine-forming)
KEGG reaction R00563
Also called: D-nopaline:NADP+ oxidoreductase (L-arginine-forming)

Equation:
Nopaline + NADP+ + H2O <=> L-Arginine + 2-Oxoglutarate + NADPH + H+

Compounds:
* H2O (C00001, H2O)
* NADPH (C00005, C21H30N7O17P3)
* NADP+ (C00006, C21H29N7O17P3)
* 2-Oxoglutarate (C00026, C5H6O5)
* L-Arginine (C00062, C6H14N4O2)
* H+ (C00080, H)
* Nopaline (C01682, C11H20N4O6)

Substrate-product pairs:
* NADPH / NADP+ (RC00001)
* L-Arginine / Nopaline (RC00283)
* 2-Oxoglutarate / Nopaline (RC01532)

Pathways:
* Arginine and proline metabolism (map00330)
* Metabolic pathways (map01100)

Enzymes:
* D-nopaline dehydrogenase (EC 1.5.1.19)

Orthologs:
* D-nopaline dehydrogenase (nos, K00296)

Cross-references:
* RHEA: 19640
